MNXR133631: L-xylulose reductase

Reaction: 1,4-Dibromo-3-hydroxy-2-butanone (MNXM165432) + NADP(+) (MNXM5) = 1,4-Dibromodiacetyl (MNXM32349) + NADPH (MNXM738702)
Not balanced or not checked.
EC numbers: 1.1.1.10 (L-xylulose reductase)

The same reaction in each source database:
- SABIO-RK 8023: H+ + NADPH + 1,4-Dibromo-2,3-butanedione = NADP+ + 1,4-Dibromo-3-hydroxy-2-butanone
